The Symbiont-specific ERAD-like Machinery (SELMA) Family (TC 3.A.25)

Transporter Classification Database family. Class 3: Primary Active Transporters; subclass 3.A: P-P-bond-hydrolysis-driven transporters. Superfamily: AAA-ATPase Superfamily.

SELMA is a pre-protein translocase residing in the second outermost membrane of many four-membrane-bound plastids (Bolte et al., 2011). These complex plastids are found in ecologically important algal groups, such as cryptophytes, haptophytes and heterokontophytes, but also in pathogenic human parasites like Plasmodium falciparum and Toxoplasma gondii, which belong to the group apicomplexa. These complex plastids were acquired by engulfment and subsequent reduction of an ancestral algal cell by a eukaryotic host cell - a process termed secondary endosymbiosis. Since many genes of the endosymbiont were transferred to the nucleus of the host cell during evolution, mechanisms inevitably evolved for transporting such nucleus-encoded pre-proteins back into the plastid across up to four membranes: (i) the outermost membrane, which is continuous with the ER of the host cell or, rather, stays in vesicular contact with the ER in the case of apicomplexans, (ii) the second outermost membrane, which may correspond to the plasma membrane of the eukaryotic endosymbiont, and (iii) membranes three and four, the envelope of the primary plastid, which presumably still harbour TOC/TIC-like translocation machineries (TC#3.A.9).

An ERAD-like transport machinery mediates pre-protein transport across the second outermost plastid membrane. Core components include the Der1 proteins, Cdc48 with its co-factor Ufd1, and a complete set of proteins needed for ubiquitination (E1, E2, E3) in cryptophytes, heterokontophytes, haptophytes and apicomplexa. One set of these ERAD factors is specific for the host cell, whereas the second version originates from the red algal endosymbiont. As the symbiont's ER is not retained within the periplastidal compartment (PPC), which is derived from the former cytosol between membranes two and three, those symbiont-specific factors might play an ERAD-independent role, such as that of a protein translocation system across the second outermost plastid membrane (Bolte et al., 2011).

In a heterokontophyte, the diatom Phaeodactylum tricornutum. The symbiont-specific membrane proteins sDer1-1 and sDer1-2 are localised within the second outermost plastid membrane and exhibit a similar topology to Der1 proteins of the conventional ERAD-L system (3.A.16). The symbiont-specific Der1 proteins are able to form homo- and hetero-oligomers, a feature that supports the idea that these proteins might form a translocation channel. The symbiont-specific Der1 proteins might also play a role in discrimination and sorting of periplastidal and stromal pre-proteins since only periplastidal pre-proteins show interaction with the sDer1 complex. A conditional knock-out of one of the symbiont-specific Der1 proteins in Toxoplasma gondii blocks pre-protein transport into the apicoplast, providing strong evidence that SELMA has an ERAD-independent function in pre-protein transport to the complex plastid.

Analogous to protein translocation in the conventional ERAD-L system (3.A.16), substrates are inserted into a membrane, to be ubiquitinated on the cytosolic side by E1, E2 and E3 enzymes and, subsequently, to be extracted by an AAA-ATPase providing the energy for translocation. Since the SELMA machinery functions in a different context than ERAD-L, several modifications must have occurred during evolution. Most obviously, the recognition process on the extra-plasmatic side (the ER-lumen) was adapted as, in the case of SELMA, plastidal pre-proteins are the substrates instead of misfolded proteins. Accordingly, a homolog of the Hrd3p protein - a core receptor component of the ERAD membrane complex - has not been identified for SELMA. In fact, the transit peptide of plastid pre-proteins is essential for transport across the second outermost membrane and, hence, some kind of transit peptide receptor is presumably involved in the recognition process. Subsequent to substrate recognition, pre-proteins have to be inserted into a translocation channel, which might be formed by the oligomeric sDer1-1/sDer1-2 membrane complex (Hempel et al. 2009). In the conventional ERAD-L system, the Sec61 complex, along with the Der1p protein and the E3 ligase, Hrd1, are the prominent candidates for building the channel. When emerging on the periplastidal side, i.e. the former cytosol of the red algal endosymbiont, pre-proteins are ubiquitinated by the symbiont-specific ubiquitination machinery comprising the proteins sUba1 (ubiquitin activating protein), sUbc4 (ubiquitin conjugating protein) and the ubiquitin ligase ptE3P (P. tricornutum E3 enzyme of the PPC). Ubiquitinated pre-proteins are subsequently bound by the symbiont-specific AAA-ATPase sCdc48 and its co-factor sUfd1, which might provide the energy to pull the proteins out of the membrane. When substrate translocation is completed, pre-proteins are not targets of degradation as in the ERAD system, but still have to be de-ubiquitinated to guarantee correct maturation, functionality and, probably, further transport in the case of stromal pre-proteins. This final step might be carried out by the periplastidal de-ubiquitinating enzyme ptDUP (P. tricornutum deubiquitinating enzyme of the PPC), which was recently identified.

The reaction catalyzed by the SELMA system is:

translocation across pre-protein → pre-protein (endoplasmic the second outermost membrane (p eriplastidal reticular lumen) of 4-membrane plastids compartment (PCC))